YIP4 (SGD:S000003166)
Organism: Saccharomyces cerevisiae S288C
Type: Gene Ontology causal activity model

Annotated activities:
- YIP4 has no recorded biological process [GO_REF:0000015]
- YIP4 has small GTPase binding; input YPT1 [PMID 11943201]
Other statements:
- YIP4 (located in Golgi apparatus) [PMID 17178117]